Thermodynamics of the reactions of cellobiose phosphorylase (EC 2.4.1.20), NIST TECRDB

cellotriose(aq) + orthophosphate(aq) = cellobiose(aq) + D-glucose 1-phosphate(aq)
  Sheth K.; Alexander J.K.; J. Biol. Chem.; 244 457 (1969). Method: enzymatic assay. Buffer: Tris (0.01 mol dm-3).
  - K' 0.4, T 310.15 K, pH 7.5, rating C
cellobiose(aq) + orthophosphate(aq) = D-glucose(aq) + D-glucose 1-phosphate(aq)
  Alexander J. K.; "Studies on a Purified Cellobiose Phosphorylase"; Thesis Montana State College (1959). Method: enzymatic assay. Buffer: barbital acetate (0.01 mol dm-3).
  - K' 0.23, T 310.15 K, pH 7, rating B
cellobiose(aq) + orthophosphate(aq) = D-glucose(aq) + D-glucose 1-phosphate(aq)
  Kitaoka M.; Sasaki T.; Taniguchi H.; Biosci. Biotech. Biochem.; 56 652 (1992). Method: enzymatic assay. Buffer: Tris (0.050 mol dm-3) + HCl.
  - K' 0.32, T 310.15 K, pH 7, rating C
cellobiose(aq) + orthophosphate(aq) = D-glucose(aq) + D-glucose 1-phosphate(aq)
  Alexander J.K.; J. Bacteriol.; 81 903 (1961). Method: enzymatic assay. Buffer: barbital (0.0075 mol dm-3) + acetate.
  - K' 0.23, T 310.15 K, pH 7, rating B